Regulon: GatR regulon
Species: Escherichia coli str. K-12 substr. MG1655
Database: Abasy Atlas
Regulator gene: pseudo

Repressed targets (6):
- gatY (b2096), GatY: strong evidence
- gatZ (b2095), putative tagatose-1,6-bisphosphate aldolase 2 chaperone: strong evidence
- gatD (b2091), galactitol-1-phosphate dehydrogenase: strong evidence
- gatA (b2094), galactitol PTS permease - GatA subunit: strong evidence
- gatB (b2093), galactitol PTS permease - GatB subunit: strong evidence
- gatC (b2092), galactitol PTS permease - GatC subunit: strong evidence
